Curated chemical-gene interactions, Comparative Toxicogenomics Database
Organism: Rattus norvegicus

The compound results in decreased export of protein:
- Ctsd (PMID 3063971)

The compound results in decreased expression of protein:
- Selp (PMID 9121223)

Effects on cell and tissue processes:
- the compound results in decreased leukocyte tethering or rolling, in Blood Vessels (PMID 9121223)
- the compound affects regulation of blood pressure, in Cardiovascular System (PMID 3063971)
- Indomethacin inhibits the reaction [the compound affects regulation of blood pressure], in Cardiovascular System (PMID 3063971)
- the compound inhibits the reaction [Norepinephrine results in increased vasoconstriction], in Aorta (PMID 3063971)

Compound: defibrotide (MeSH C036901)
